Pathway figure: Biosynthetic pathway of hypusine on eIF5A
Paper: X-ray Absorption Spectroscopic Characterization of the Diferric-peroxo Intermediate of Human Deoxyhypusine Hydroxylase in the Presence of its Substrate eIF5a. Andrew J. Jasniewski, et al. J Biol Inorg Chem. ;21(5-6):605-618. PMC4990465, S1
Candidate Homo sapiens genes, from OCR of the figure and alias matching: DOHH

Caption: Biosynthetic pathway of hypusine on eIF5A. Reproduced with permission from ref .
